MNXR171380: reaction in the MetaNetX namespace

Reaction: D-phenylalanine = L-phenylalanine
Mass and charge balanced.

The same reaction in each source database:
- Rhea 59804: L-phenylalanine = D-phenylalanine
